Ubiquinone and other terpenoid-quinone biosynthesis (pathway)

ModelSEED model template for Gram-positive bacteria, version 7. Each reaction is followed by the functional roles that bring it into a model.

Chorismate => Pyruvate + 4-Hydroxybenzoate (rxn00966; conditional)
  requires: Chorismate--pyruvate lyase (EC 4.1.3.40)
UDP-glucose + 4-Hydroxybenzoate <=> UDP + 4-(beta-D-Glucosyloxy)benzoate (rxn00967; conditional)
O2 + p-hydroxyphenylpyruvate => CO2 + Homogentisate (rxn01827; conditional)
  requires: 4-hydroxyphenylpyruvate dioxygenase (EC 1.13.11.27)
Homogentisate + Phytyl diphosphate => CO2 + PPi + 2-Methyl-6-phytylquinol (rxn07331; conditional)
S-Adenosyl-L-methionine + 2-Methyl-6-phytylquinol <=> S-Adenosyl-homocysteine + H+ + 2,3-Dimethyl-5-phytylquinol (rxn07332; conditional)
2,3-Dimethyl-5-phytylquinol <=> gamma-Tocopherol (rxn07333; conditional)
S-Adenosyl-L-methionine + gamma-Tocopherol <=> S-Adenosyl-homocysteine + H+ + Vitamin E (rxn05004; conditional)
NAD + HPL <=> NADH + H+ + p-hydroxyphenylpyruvate (rxn02392; conditional)
HPL <=> H2O + 4-Coumarate (rxn13400; conditional)
S-Adenosyl-L-methionine + 3-Hexaprenyl-4,5-dihydroxybenzoate <=> S-Adenosyl-homocysteine + H+ + 3-Hexaprenyl-4-hydroxy-5-methoxybenzoate (rxn03224; conditional)
H+ + 3-Hexaprenyl-4-hydroxy-5-methoxybenzoate => CO2 + 2-Hexaprenyl-6-methoxyphenol (rxn04680; gapfilling)
O2 + 2-Hexaprenyl-6-methoxyphenol => H2O + 2-Hexaprenyl-6-methoxy-1,4-benzoquinone (rxn03390; conditional)
S-Adenosyl-L-methionine + 2-Hexaprenyl-6-methoxy-1,4-benzoquinone <=> S-Adenosyl-homocysteine + H+ + 2-Hexaprenyl-3-methyl-6-methoxy-1,4-benzoquinone (rxn03391; conditional)
NADPH + O2 + 2-Hexaprenyl-3-methyl-6-methoxy-1,4-benzoquinone => H2O + NADP + 2-Hexaprenyl-3-methyl-5-hydroxy-6-methoxy-1,4-benzoquinone (rxn03392; conditional)
2 H+ + Succinylbenzoate <=> H2O + Spirodilactone (rxn03754; gapfilling)
ATP + CoA + Succinylbenzoate => PPi + AMP + H+ + Succinylbenzoyl-CoA (rxn02831; conditional)
  requires: O-succinylbenzoic acid--CoA ligase (EC 6.2.1.26)
H+ + Succinylbenzoyl-CoA => H2O + 1,4-Dihydroxy-2-naphthoyl-CoA (rxn05024; conditional)
  requires: Naphthoate synthase (EC 4.1.3.36)
H2O + 1,4-Dihydroxy-2-naphthoyl-CoA => CoA + H+ + 1-4-Dihydroxy-2-naphthoate (rxn05023; conditional)
  requires: Menaquinone biosynthesis related protein, putative DHNA-CoA thioesterase
1-4-Dihydroxy-2-naphthoate + Phytyl diphosphate => CO2 + PPi + 2 H+ + Demethylphylloquinone (rxn04673; conditional)
  requires: 1,4-dihydroxy-2-naphthoate octaprenyltransferase (EC 2.5.1.74)
S-Adenosyl-L-methionine + Demethylphylloquinone => S-Adenosyl-homocysteine + H+ + Vitamin K1 (rxn04674; conditional)
  requires: Ubiquinone/menaquinone biosynthesis methyltransferase UbiE (EC 2.1.1.-) OR 2-heptaprenyl-1,4-naphthoquinone methyltransferase (EC 2.1.1.163)
H2O + Oxidized dithiothreitol + Vitamin K1 <=> Dithiothreitol + Vitamin K1 oxide (rxn02509; conditional)
O2 + CO2 + Phytonadiol + Gla protein precursor => H2O + H+ + Vitamin K1 oxide + Gla protein (rxn12005; conditional)
H+ + Succinylbenzoyl-CoA => CoA + Spirodilactone (rxn03755; gapfilling)
S-Adenosyl-L-methionine + 3-Demethylubiquinone-9 <=> S-Adenosyl-homocysteine + Ubiquinone-9 (rxn05003; conditional)
CO2 + 2-Polyprenylphenol <=> H+ + 4-Hydroxy-3-polyprenylbenzoate (rxn11642; conditional)
2-Oxoglutarate + H+ + Isochorismate => CO2 + 2-Succinyl-5-enolpyruvyl-6-hydroxy-3-cyclohexene-1-carboxylate (rxn11702; conditional)
  requires: 2-succinyl-5-enolpyruvyl-6-hydroxy-3-cyclohexene-1-carboxylic-acid synthase (EC 2.2.1.9)
2-Succinyl-5-enolpyruvyl-6-hydroxy-3-cyclohexene-1-carboxylate => Pyruvate + SHCHC (rxn11703; conditional)
  requires: 2-succinyl-6-hydroxy-2,4-cyclohexadiene-1-carboxylate synthase (EC 4.2.99.20)
SHCHC => H2O + Succinylbenzoate (rxn02832; conditional)
  requires: O-succinylbenzoate synthase (EC 4.2.1.113)
Chorismate => H2O + 3-[(1-Carboxyvinyl)oxy]benzoate (rxn40410; conditional)
  requires: Chorismate dehydratase (EC 4.2.1.151)
H2O + S-Adenosyl-L-methionine + 3-[(1-Carboxyvinyl)oxy]benzoate => L-Methionine + H+ + H2CO3 + 6-amino-6-deoxyfutalosine (rxn40411; conditional)
  requires: Aminodeoxyfutalosine synthase (EC 2.5.1.120)
H2O + 6-amino-6-deoxyfutalosine + H+ <=> Adenine + Dehypoxanthine futalosine (rxn22791; conditional)
  requires: Aminodeoxyfutalosine nucleosidase (EC 3.2.2.30)
S-Adenosyl-L-methionine + Dehypoxanthine futalosine => L-Methionine + 2 H+ + 5'-Deoxyadenosine + Cyclic de-hypoxanthine futalosine (rxn39912; conditional)
  requires: Cyclic dehypoxanthine futalosine synthase (EC 1.21.98.1)
H+ + 3-Octaprenyl-4-hydroxybenzoate => CO2 + 2-Octaprenylphenol (rxn03393; conditional)
  requires: 3-polyprenyl-4-hydroxybenzoate carboxy-lyase (EC 4.1.1.-) OR 3-polyprenyl-4-hydroxybenzoate carboxy-lyase UbiX (EC 4.1.1.-) OR 3-polyprenyl-4-hydroxybenzoate carboxy-lyase (EC 4.1.1.98)
NADPH + O2 + H+ + 2-Octaprenylphenol => H2O + NADP + 2-Octaprenyl-6-hydroxyphenol (rxn03394; conditional)
  requires: Ubiquinone biosynthesis monooxygenase UbiB OR 2-polyprenylphenol hydroxylase
S-Adenosyl-L-methionine + 2-Octaprenyl-6-hydroxyphenol <=> S-Adenosyl-homocysteine + H+ + 2-Octaprenyl-6-methoxyphenol (rxn03395; conditional)
  requires: 3-demethylubiquinol 3-O-methyltransferase (EC 2.1.1.64) OR 2-polyprenyl-6-hydroxyphenyl methylase (ec 2.1.1.222)
NADPH + O2 + 2-Octaprenyl-6-methoxyphenol => H2O + NADP + H+ + 2-Octaprenyl-6-methoxy-1,4-benzoquinone (rxn03396; conditional)
  requires: 2-polyprenyl-6-methoxyphenol hydroxylase
S-Adenosyl-L-methionine + 2-Octaprenyl-6-methoxy-1,4-benzoquinone => S-Adenosyl-homocysteine + H+ + 2-Octaprenyl-3-methyl-6-methoxy-1,4-benzoquinone (rxn03397; conditional)
  requires: Ubiquinone/menaquinone biosynthesis methyltransferase UbiE (EC 2.1.1.-) OR demethylmenaquinone methyltransferase (EC 2.1.1.163)
NADPH + O2 + H+ + 2-Octaprenyl-3-methyl-6-methoxy-1,4-benzoquinone => H2O + NADP + 2-Octaprenyl-3-methyl-5-hydroxy-6-methoxy-1,4-benzoquinone (rxn04139; conditional)
  requires: 2-octaprenyl-3-methyl-6-methoxy-1,4-benzoquinol hydroxylase (EC 1.14.13.-) OR 2-polyprenyl-3-methyl-6-methoxy-1,4-benzoquinol hydroxylase
S-Adenosyl-L-methionine + 2-Octaprenyl-3-methyl-5-hydroxy-6-methoxy-1,4-benzoquinone <=> S-Adenosyl-homocysteine + H+ + Ubiquinone-8 (rxn11946; conditional)
  requires: 3-demethylubiquinol 3-O-methyltransferase (EC 2.1.1.64)
4-Hydroxybenzoate + Farnesylfarnesylgeraniol => PPi + H+ + 3-Octaprenyl-4-hydroxybenzoate (rxn03893; conditional)
  requires: 4-hydroxybenzoate polyprenyltransferase (EC 2.5.1.39)
4-Hydroxybenzoate + all-trans-Hexaprenyl diphosphate => PPi + H+ + 3-Hexaprenyl-4-hydroxybenzoate (rxn03894; conditional)
4-Hydroxybenzoate + Solanesyl diphosphate => PPi + H+ + Nonaprenyl-4-hydroxybenzoate (rxn05034; conditional)
  requires: 4-hydroxybenzoate polyprenyltransferase (EC 2.5.1.39)
2-Methyl-6-phytylquinol <=> delta-Tocopherol (rxn07334; conditional)
S-Adenosyl-L-methionine + delta-Tocopherol <=> S-Adenosyl-homocysteine + H+ + beta-Tocopherol (rxn07335; conditional)
H2O + Futalosine <=> HYXN + Dehypoxanthine futalosine (rxn14263; conditional)
  requires: futalosine hydrolase (EC 3.2.2.26)
H2O + 2 H+ + 6-amino-6-deoxyfutalosine <=> NH3 + Futalosine (rxn40436; conditional)
  requires: Aminodeoxyfutalosine deaminase (EC 3.5.4.40)